RHEA:26482: tRNA dimethylallyltransferase (part 3 of 3)

Enzyme classification: EC 2.5.1.75, tRNA dimethylallyltransferase
Equation: adenosine(37) in tRNA + dimethylallyl diphosphate = N(6)-dimethylallyladenosine(37) in tRNA + diphosphate
Left side:
- adenosine(37) in tRNA: GENERIC:10162; reactive part AMP residue (CHEBI:74411, position 37)
- dimethylallyl diphosphate [prenyl diphosphate(3−)]: CHEBI:57623; formula C5H9O7P2, charge -3; SMILES CC(C)=CCOP(=O)([O-])OP(=O)([O-])[O-]
Right side:
- N(6)-dimethylallyladenosine(37) in tRNA: GENERIC:10375; reactive part N(6)-(3-methylbut-2-en-1-yl)-adenosine 5'-phosphate residue (CHEBI:74415, position 37)
- diphosphate [diphosphate(3−)]: CHEBI:33019; formula HO7P2, charge -3; SMILES O=P([O-])([O-])OP(=O)([O-])O
Reaction SMILES (left to right): *O[C@H]1[C@@H](O)[C@H](N2C=NC3=C2N=CN=C3N)O[C@@H]1COP(*)(=O)[O-].CC(C)=CCOP(=O)([O-])OP(=O)([O-])[O-]>>*O[C@H]1[C@@H](O)[C@H](N2C=NC3=C2N=CN=C3NCC=C(C)C)O[C@@H]1COP(*)(=O)[O-].O=P([O-])([O-])OP(=O)([O-])O
Status: approved, chemically balanced.
Gene Ontology function: GO:0052381 tRNA dimethylallyltransferase activity
Cross-references: EcoCyc RXN0-6274; MetaCyc RXN0-6274; KEGG R01122

- Prochlorococcus marinus (strain MIT 9215): miaA, tRNA dimethylallyltransferase (A8G7E1; by sequence model)
- Prochlorococcus marinus (strain MIT 9301): miaA, tRNA dimethylallyltransferase (A3PFC4; by sequence model)
- Prochlorococcus marinus (strain MIT 9303): miaA, tRNA dimethylallyltransferase (A2C601; by sequence model)
- Prochlorococcus marinus (strain MIT 9312): miaA, tRNA dimethylallyltransferase (Q318A6; by sequence model)
- Prochlorococcus marinus (strain MIT 9313): miaA, tRNA dimethylallyltransferase (Q7TV75; by sequence model)
- Prochlorococcus marinus (strain MIT 9515): miaA, tRNA dimethylallyltransferase (A2BZ20; by sequence model)
- Prochlorococcus marinus (strain NATL1A): miaA, tRNA dimethylallyltransferase (A2C585; by sequence model)
- Prochlorococcus marinus (strain NATL2A): miaA, tRNA dimethylallyltransferase (Q46IH4; by sequence model)
- Prochlorococcus marinus (strain SARG / CCMP1375 / SS120): miaA, tRNA dimethylallyltransferase (Q7TV89; by sequence model)
- Prochlorococcus marinus subsp. pastoris (strain CCMP1986 / NIES-2087 / MED4): miaA, tRNA dimethylallyltransferase (Q7TU25; by sequence model)
- Proteus mirabilis (strain HI4320): miaA, tRNA dimethylallyltransferase (B4F265; by sequence model)
- Protochlamydia amoebophila (strain UWE25): miaA, tRNA dimethylallyltransferase (Q6MBT2; by sequence model)
- Pseudarthrobacter chlorophenolicus (strain ATCC 700700 / DSM 12829 / CIP 107037 / JCM 12360 / KCTC 9906 / NCIMB 13794 / A6) (Arthrobacter chlorophenolicus): miaA, tRNA dimethylallyltransferase (B8HG92; by sequence model)
- Pseudoalteromonas atlantica (strain T6c / ATCC BAA-1087): miaA, tRNA dimethylallyltransferase (Q15NR1; by sequence model)
- Pseudoalteromonas translucida (strain TAC 125): miaA, tRNA dimethylallyltransferase (Q3IDT9; by sequence model)
- Pseudomonas aeruginosa (strain ATCC 15692 / DSM 22644 / CIP 104116 / JCM 14847 / LMG 12228 / 1C / PRS 101 / PAO1): miaA, tRNA dimethylallyltransferase (Q9HUL9)
- Pseudomonas aeruginosa (strain LESB58): miaA, tRNA dimethylallyltransferase (B7V208; by sequence model)
- Pseudomonas aeruginosa (strain UCBPP-PA14): miaA, tRNA dimethylallyltransferase (Q02F73; by sequence model)
- Pseudomonas entomophila (strain DSM 28517 / CCUG 61470 / CECT 7985 / L48): miaA, tRNA dimethylallyltransferase (Q1I448; by sequence model)
- Pseudomonas fluorescens (strain ATCC BAA-477 / NRRL B-23932 / Pf-5): miaA, tRNA dimethylallyltransferase (Q4KJ74; by sequence model)
- Pseudomonas fluorescens (strain Pf0-1): miaA, tRNA dimethylallyltransferase (Q3KIZ0; by sequence model)
- Pseudomonas fluorescens (strain SBW25): miaA, tRNA dimethylallyltransferase (C3KDW2; by sequence model)
- Pseudomonas paraeruginosa (strain DSM 24068 / PA7) (Pseudomonas aeruginosa (strain PA7)): miaA, tRNA dimethylallyltransferase (A6VD58; by sequence model)
- Pseudomonas putida (Arthrobacter siderocapsulatus): miaA, tRNA dimethylallyltransferase (O30762; by sequence model)
- Pseudomonas putida (strain ATCC 47054 / DSM 6125 / CFBP 8728 / NCIMB 11950 / KT2440): miaA, tRNA dimethylallyltransferase (Q88DD2; by sequence model)
- Pseudomonas putida (strain ATCC 700007 / DSM 6899 / JCM 31910 / BCRC 17059 / LMG 24140 / F1): miaA, tRNA dimethylallyltransferase (A5W9T1; by sequence model)
- Pseudomonas putida (strain GB-1): miaA, tRNA dimethylallyltransferase (B0KKZ6; by sequence model)
- Pseudomonas putida (strain W619): miaA, tRNA dimethylallyltransferase (B1JAD5; by sequence model)
- Pseudomonas savastanoi pv. phaseolicola (strain 1448A / Race 6) (Pseudomonas syringae pv. phaseolicola (strain 1448A / Race 6)): miaA, tRNA dimethylallyltransferase (Q48P03; by sequence model)
- Pseudomonas syringae pv. syringae (strain B728a): miaA, tRNA dimethylallyltransferase (Q4ZYY1; by sequence model)
- Pseudomonas syringae pv. tomato (strain ATCC BAA-871 / DC3000): miaA, tRNA dimethylallyltransferase (Q87VJ3; by sequence model)
- Pseudothermotoga lettingae (strain ATCC BAA-301 / DSM 14385 / NBRC 107922 / TMO) (Thermotoga lettingae): miaA, tRNA dimethylallyltransferase (A8F5B3; by sequence model)
- Psychrobacter arcticus (strain DSM 17307 / VKM B-2377 / 273-4): miaA, tRNA dimethylallyltransferase (Q4FT85; by sequence model)
- Psychrobacter cryohalolentis (strain ATCC BAA-1226 / DSM 17306 / VKM B-2378 / K5): miaA, tRNA dimethylallyltransferase (Q1QAN0; by sequence model)
- Psychrobacter sp. (strain PRwf-1): miaA, tRNA dimethylallyltransferase (A5WDN1; by sequence model)
- Psychromonas ingrahamii (strain DSM 17664 / CCUG 51855 / 37): miaA, tRNA dimethylallyltransferase (A1SZL1; by sequence model)
- Ralstonia nicotianae (strain ATCC BAA-1114 / GMI1000) (Ralstonia solanacearum): miaA, tRNA dimethylallyltransferase (Q8XWB0; by sequence model)
- Ralstonia pickettii (strain 12J): miaA, tRNA dimethylallyltransferase (B2UBL0; by sequence model)
- Renibacterium salmoninarum (strain ATCC 33209 / DSM 20767 / JCM 11484 / NBRC 15589 / NCIMB 2235): miaA, tRNA dimethylallyltransferase (A9WQ48; by sequence model)
- Rhizobium etli (strain ATCC 51251 / DSM 11541 / JCM 21823 / NBRC 15573 / CFN 42): miaA, tRNA dimethylallyltransferase (Q2K6H4; by sequence model)
- Rhizobium etli (strain CIAT 652): miaA, tRNA dimethylallyltransferase (B3PTP8; by sequence model)
- Rhizobium johnstonii (strain DSM 114642 / LMG 32736 / 3841) (Rhizobium leguminosarum bv. viciae): miaA, tRNA dimethylallyltransferase (Q1ME89; by sequence model)
- Rhizobium leguminosarum bv. trifolii (strain WSM2304): miaA, tRNA dimethylallyltransferase (B5ZVU9; by sequence model)
- Rhizobium meliloti (strain 1021) (Ensifer meliloti) (Sinorhizobium meliloti): miaA, tRNA dimethylallyltransferase (Q92NR2; by sequence model)
- Rhizobium rhizogenes (strain K84 / ATCC BAA-868) (Agrobacterium radiobacter): miaA, tRNA dimethylallyltransferase (B9JGK2; by sequence model)
- Rhizorhabdus wittichii (strain DSM 6014 / CCUG 31198 / JCM 15750 / NBRC 105917 / EY 4224 / RW1) (Sphingomonas wittichii): miaA, tRNA dimethylallyltransferase (A5V3W0; by sequence model)
- Rhodococcus jostii (strain RHA1): miaA, tRNA dimethylallyltransferase (Q0S1N9; by sequence model)
- Rhodopirellula baltica (strain DSM 10527 / NCIMB 13988 / SH1): miaA, tRNA dimethylallyltransferase (Q7TU09; by sequence model)
- Rhodopseudomonas palustris (strain ATCC BAA-98 / CGA009): miaA, tRNA dimethylallyltransferase (Q6N874; by sequence model)
- Rhodopseudomonas palustris (strain BisA53): miaA, tRNA dimethylallyltransferase (Q07PK4; by sequence model)
- Rhodopseudomonas palustris (strain BisB18): miaA, tRNA dimethylallyltransferase (Q211Y8; by sequence model)
- Rhodopseudomonas palustris (strain BisB5): miaA, tRNA dimethylallyltransferase (Q139A7; by sequence model)
- Rhodopseudomonas palustris (strain HaA2): miaA, tRNA dimethylallyltransferase (Q2IUR8; by sequence model)
- Rhodopseudomonas palustris (strain TIE-1): miaA, tRNA dimethylallyltransferase (B3QCV7; by sequence model)
- Rhodospirillum centenum (strain ATCC 51521 / SW): miaA, tRNA dimethylallyltransferase (B6ITS0; by sequence model)
- Rhodospirillum rubrum (strain ATCC 11170 / ATH 1.1.1 / DSM 467 / LMG 4362 / NCIMB 8255 / S1): miaA, tRNA dimethylallyltransferase (Q2RX74; by sequence model)
- Rickettsia akari (strain Hartford): miaA, tRNA dimethylallyltransferase (A8GNL2; by sequence model)
- Rickettsia bellii (strain OSU 85-389): miaA, tRNA dimethylallyltransferase (A8GWV8; by sequence model)
- Rickettsia bellii (strain RML369-C): miaA, tRNA dimethylallyltransferase (Q1RIF4; by sequence model)
- Rickettsia canadensis (strain McKiel): miaA, tRNA dimethylallyltransferase (A8EYU8; by sequence model)
- Rickettsia conorii (strain ATCC VR-613 / Malish 7): miaA, tRNA dimethylallyltransferase (Q92HW4; by sequence model)
- Rickettsia felis (strain ATCC VR-1525 / URRWXCal2) (Rickettsia azadi): miaA, tRNA dimethylallyltransferase (Q4ULK8; by sequence model)
- Rickettsia massiliae (strain Mtu5): miaA, tRNA dimethylallyltransferase (A8F1N7; by sequence model)
- Rickettsia prowazekii (strain Madrid E): miaA, tRNA dimethylallyltransferase (Q9ZD37; by sequence model)
- Rickettsia rickettsii (strain Iowa): miaA, tRNA dimethylallyltransferase (B0BXQ1; by sequence model)
- Rickettsia rickettsii (strain Sheila Smith): miaA, tRNA dimethylallyltransferase (A8GS87; by sequence model)
- Rickettsia typhi (strain ATCC VR-144 / Wilmington): miaA, tRNA dimethylallyltransferase (Q68WM5; by sequence model)
- Rippkaea orientalis (strain PCC 8801 / RF-1) (Cyanothece sp. (strain PCC 8801)): miaA, tRNA dimethylallyltransferase (B7K612; by sequence model)
- Roseiflexus castenholzii (strain DSM 13941 / HLO8): miaA, tRNA dimethylallyltransferase (A7NRZ0; by sequence model)
- Roseiflexus sp. (strain RS-1): miaA, tRNA dimethylallyltransferase (A5UYJ2; by sequence model)
- Roseobacter denitrificans (strain ATCC 33942 / OCh 114) (Erythrobacter sp. (strain OCh 114)) (Roseobacter denitrificans): miaA, tRNA dimethylallyltransferase (Q166F7; by sequence model)
- Rubrobacter xylanophilus (strain DSM 9941 / JCM 11954 / NBRC 16129 / PRD-1): miaA, tRNA dimethylallyltransferase (Q1AW38; by sequence model)
- Ruegeria pomeroyi (strain ATCC 700808 / DSM 15171 / DSS-3) (Silicibacter pomeroyi): miaA, tRNA dimethylallyltransferase (Q5LSV5; by sequence model)
- Ruegeria sp. (strain TM1040) (Silicibacter sp.): miaA, tRNA dimethylallyltransferase (Q1GGR8; by sequence model)
- Ruthia magnifica subsp. Calyptogena magnifica: miaA, tRNA dimethylallyltransferase (A1AX35; by sequence model)
- Saccharophagus degradans (strain 2-40 / ATCC 43961 / DSM 17024): miaA, tRNA dimethylallyltransferase (Q21HA1; by sequence model)
- Saccharopolyspora erythraea (strain ATCC 11635 / DSM 40517 / JCM 4748 / NBRC 13426 / NCIMB 8594 / NRRL 2338): miaA, tRNA dimethylallyltransferase (A4FAJ5; by sequence model)
- Salinibacter ruber (strain DSM 13855 / M31): miaA, tRNA dimethylallyltransferase (Q2S2F9; by sequence model)
- Salinispora arenicola (strain CNS-205): miaA, tRNA dimethylallyltransferase (A8M7W9; by sequence model)
- Salinispora tropica (strain ATCC BAA-916 / DSM 44818 / JCM 13857 / NBRC 105044 / CNB-440): miaA, tRNA dimethylallyltransferase (A4X4W1; by sequence model)
- Salmonella agona (strain SL483): miaA, tRNA dimethylallyltransferase (B5F386; by sequence model)
- Salmonella arizonae (strain ATCC BAA-731 / CDC346-86 / RSK2980): miaA, tRNA dimethylallyltransferase (A9MFP1; by sequence model)
- Salmonella choleraesuis (strain SC-B67): miaA, tRNA dimethylallyltransferase (Q57GM0; by sequence model)
- Salmonella dublin (strain CT_02021853): miaA, tRNA dimethylallyltransferase (B5FRM7; by sequence model)
- Salmonella enteritidis PT4 (strain P125109): miaA, tRNA dimethylallyltransferase (B5R0N8; by sequence model)
- Salmonella gallinarum (strain 287/91 / NCTC 13346): miaA, tRNA dimethylallyltransferase (B5R9B8; by sequence model)
- Salmonella heidelberg (strain SL476): miaA, tRNA dimethylallyltransferase (B4TFA5; by sequence model)
- Salmonella newport (strain SL254): miaA, tRNA dimethylallyltransferase (B4T2R6; by sequence model)
- Salmonella paratyphi A (strain AKU_12601): miaA, tRNA dimethylallyltransferase (B5BKI0; by sequence model)
- Salmonella paratyphi A (strain ATCC 9150 / SARB42): miaA, tRNA dimethylallyltransferase (Q5PL48; by sequence model)
- Salmonella paratyphi B (strain ATCC BAA-1250 / SPB7): miaA, tRNA dimethylallyltransferase (A9N4Y5; by sequence model)
- Salmonella paratyphi C (strain RKS4594): miaA, tRNA dimethylallyltransferase (C0Q6C8; by sequence model)
- Salmonella schwarzengrund (strain CVM19633): miaA, tRNA dimethylallyltransferase (B4TSF1; by sequence model)
- Salmonella typhi: miaA, tRNA dimethylallyltransferase (Q8Z186; by sequence model)
- Schizosaccharomyces pombe (strain 972 / ATCC 24843) (Fission yeast): tit1, tRNA dimethylallyltransferase (Q9UT75)
- Serratia proteamaculans (strain 568): miaA, tRNA dimethylallyltransferase (A8G8U8; by sequence model)
- Shewanella amazonensis (strain ATCC BAA-1098 / SB2B): miaA, tRNA dimethylallyltransferase (A1SA22; by sequence model)
- Shewanella baltica (strain OS155 / ATCC BAA-1091): miaA, tRNA dimethylallyltransferase (A3D023; by sequence model)
- Shewanella baltica (strain OS185): miaA, tRNA dimethylallyltransferase (A6WSV3; by sequence model)
- Shewanella baltica (strain OS195): miaA, tRNA dimethylallyltransferase (A9L3W0; by sequence model)
- Shewanella baltica (strain OS223): miaA, tRNA dimethylallyltransferase (B8ECA4; by sequence model)
- Shewanella denitrificans (strain OS217 / ATCC BAA-1090 / DSM 15013): miaA, tRNA dimethylallyltransferase (Q12J94; by sequence model)
- Shewanella frigidimarina (strain NCIMB 400): miaA, tRNA dimethylallyltransferase (Q07XW6; by sequence model)
- Shewanella halifaxensis (strain HAW-EB4): miaA, tRNA dimethylallyltransferase (B0TU65; by sequence model)
- Shewanella loihica (strain ATCC BAA-1088 / PV-4): miaA, tRNA dimethylallyltransferase (A3QAD9; by sequence model)
- Shewanella oneidensis (strain ATCC 700550 / JCM 31522 / CIP 106686 / LMG 19005 / NCIMB 14063 / MR-1): miaA, tRNA dimethylallyltransferase (Q8CX50; by sequence model)
- Shewanella pealeana (strain ATCC 700345 / ANG-SQ1): miaA, tRNA dimethylallyltransferase (A8H8G7; by sequence model)
- Shewanella piezotolerans (strain WP3 / JCM 13877): miaA, tRNA dimethylallyltransferase (B8CIX4; by sequence model)
- Shewanella putrefaciens (strain CN-32 / ATCC BAA-453): miaA, tRNA dimethylallyltransferase (A4YAL0; by sequence model)
- Shewanella sediminis (strain HAW-EB3): miaA1, tRNA dimethylallyltransferase 1 (A8FRD4; by sequence model); miaA2, tRNA dimethylallyltransferase 2 (A8FZE2; by sequence model)
- Shewanella sp. (strain ANA-3): miaA, tRNA dimethylallyltransferase (A0KSR6; by sequence model)
- Shewanella sp. (strain MR-4): miaA, tRNA dimethylallyltransferase (Q0HMP0; by sequence model)
- Shewanella sp. (strain MR-7): miaA, tRNA dimethylallyltransferase (Q0HR41; by sequence model)
- Shewanella sp. (strain W3-18-1): miaA, tRNA dimethylallyltransferase (A1RFR6; by sequence model)
- Shewanella woodyi (strain ATCC 51908 / MS32): miaA, tRNA dimethylallyltransferase (B1KHU9; by sequence model)
- Shigella boydii serotype 18 (strain CDC 3083-94 / BS512): miaA, tRNA dimethylallyltransferase (B2TY46; by sequence model)
- Shigella boydii serotype 4 (strain Sb227): miaA, tRNA dimethylallyltransferase (Q31TA1; by sequence model)
- Shigella dysenteriae serotype 1 (strain Sd197): miaA, tRNA dimethylallyltransferase (Q328F0; by sequence model)
- Shigella flexneri: miaA, tRNA dimethylallyltransferase (P59197; by sequence model)
- Shigella flexneri serotype 5b (strain 8401): miaA, tRNA dimethylallyltransferase (Q0SXB1; by sequence model)
- Shigella sonnei (strain Ss046): miaA, tRNA dimethylallyltransferase (Q3YUH2; by sequence model)
- Shouchella clausii (strain KSM-K16) (Alkalihalobacillus clausii): miaA, tRNA dimethylallyltransferase (Q5WFY6; by sequence model)
- Sinorhizobium medicae (strain WSM419) (Ensifer medicae): miaA, tRNA dimethylallyltransferase (A6UB14; by sequence model)
- Sodalis glossinidius (strain morsitans): miaA, tRNA dimethylallyltransferase (Q2NW64; by sequence model)
- Solibacter usitatus (strain Ellin6076): miaA, tRNA dimethylallyltransferase (Q029I5; by sequence model)
- Sorangium cellulosum (strain So ce56) (Polyangium cellulosum (strain So ce56)): miaA, tRNA dimethylallyltransferase (A9G9R0; by sequence model)
- Sphingopyxis alaskensis (strain DSM 13593 / LMG 18877 / RB2256) (Sphingomonas alaskensis): miaA, tRNA dimethylallyltransferase (Q1GT40; by sequence model)
- Staphylococcus aureus (strain COL): miaA, tRNA dimethylallyltransferase (Q5HGC9; by sequence model)
- Staphylococcus aureus (strain JH1): miaA, tRNA dimethylallyltransferase (A6U1C1; by sequence model)
- Staphylococcus aureus (strain JH9): miaA, tRNA dimethylallyltransferase (A5ISI5; by sequence model)
- Staphylococcus aureus (strain MRSA252): miaA, tRNA dimethylallyltransferase (Q6GHD2; by sequence model)
- Staphylococcus aureus (strain MSSA476): miaA, tRNA dimethylallyltransferase (Q6G9R0; by sequence model)
- Staphylococcus aureus (strain MW2): miaA, tRNA dimethylallyltransferase (P65356; by sequence model)
- Staphylococcus aureus (strain Mu3 / ATCC 700698): miaA, tRNA dimethylallyltransferase (A7X1U8; by sequence model)
- Staphylococcus aureus (strain Mu50 / ATCC 700699): miaA, tRNA dimethylallyltransferase (P65354; by sequence model)
- Staphylococcus aureus (strain N315): miaA, tRNA dimethylallyltransferase (P65355; by sequence model)
- Staphylococcus aureus (strain NCTC 8325 / PS 47): miaA, tRNA dimethylallyltransferase (Q2FYZ2; by sequence model)
- Staphylococcus aureus (strain Newman): miaA, tRNA dimethylallyltransferase (A6QGK1; by sequence model)
- Staphylococcus aureus (strain USA300 / TCH1516): miaA, tRNA dimethylallyltransferase (A8Z1X3; by sequence model)
- Staphylococcus aureus (strain USA300): miaA, tRNA dimethylallyltransferase (Q2FHD6; by sequence model)
- Staphylococcus aureus (strain bovine RF122 / ET3-1): miaA, tRNA dimethylallyltransferase (Q2YXR3; by sequence model)
- Staphylococcus carnosus (strain TM300): miaA, tRNA dimethylallyltransferase (B9DPA1; by sequence model)
- Staphylococcus epidermidis (strain ATCC 12228 / FDA PCI 1200): miaA, tRNA dimethylallyltransferase (Q8CQL3)
- Staphylococcus epidermidis (strain ATCC 35984 / DSM 28319 / BCRC 17069 / CCUG 31568 / BM 3577 / RP62A): miaA, tRNA dimethylallyltransferase (Q5HPN8; by sequence model)
- Staphylococcus haemolyticus (strain JCSC1435): miaA, tRNA dimethylallyltransferase (Q4L610; by sequence model)
- Staphylococcus saprophyticus subsp. saprophyticus (strain ATCC 15305 / DSM 20229 / NCIMB 8711 / NCTC 7292 / S-41): miaA, tRNA dimethylallyltransferase (Q49X96; by sequence model)
- Stenotrophomonas maltophilia (strain K279a): miaA, tRNA dimethylallyltransferase (B2FL25; by sequence model)
- Stenotrophomonas maltophilia (strain R551-3): miaA, tRNA dimethylallyltransferase (B4SRA4; by sequence model)
- Streptococcus agalactiae serotype III (strain NEM316): miaA, tRNA dimethylallyltransferase (Q8E4V8; by sequence model)
- Streptococcus agalactiae serotype Ia (strain ATCC 27591 / A909 / CDC SS700): miaA, tRNA dimethylallyltransferase (Q3K0P1; by sequence model)
- Streptococcus agalactiae serotype V (strain ATCC BAA-611 / 2603 V/R): miaA, tRNA dimethylallyltransferase (Q8CX09; by sequence model)
- Streptococcus equi subsp. equi (strain 4047): miaA, tRNA dimethylallyltransferase (C0MAN2; by sequence model)
- Streptococcus equi subsp. zooepidemicus (strain H70): miaA, tRNA dimethylallyltransferase (C0MDJ6; by sequence model)
- Streptococcus equi subsp. zooepidemicus (strain MGCS10565): miaA, tRNA dimethylallyltransferase (B4U3M4; by sequence model)
- Streptococcus gordonii (strain Challis / ATCC 35105 / BCRC 15272 / CH1 / DL1 / V288): miaA, tRNA dimethylallyltransferase (A8AWX1; by sequence model)
- Streptococcus mutans serotype c (strain ATCC 700610 / UA159): miaA, tRNA dimethylallyltransferase (Q8DT87; by sequence model)
- Streptococcus pneumoniae (strain ATCC 700669 / Spain 23F-1): miaA, tRNA dimethylallyltransferase (B8ZMQ3; by sequence model)
- Streptococcus pneumoniae (strain ATCC BAA-255 / R6): miaA, tRNA dimethylallyltransferase (Q8CWS7; by sequence model)
- Streptococcus pneumoniae (strain CGSP14): miaA, tRNA dimethylallyltransferase (B2IMY5; by sequence model)
- Streptococcus pneumoniae (strain Hungary19A-6): miaA, tRNA dimethylallyltransferase (B1IAK9; by sequence model)
- Streptococcus pneumoniae (strain P1031): miaA, tRNA dimethylallyltransferase (C1CJD7; by sequence model)
- Streptococcus pneumoniae (strain Taiwan19F-14): miaA, tRNA dimethylallyltransferase (C1CQE9; by sequence model)
- Streptococcus pneumoniae serotype 19F (strain G54): miaA, tRNA dimethylallyltransferase (B5E2R3; by sequence model)
- Streptococcus pneumoniae serotype 2 (strain D39 / NCTC 7466): miaA, tRNA dimethylallyltransferase (Q04LL6; by sequence model)
- Streptococcus pneumoniae serotype 4 (strain ATCC BAA-334 / TIGR4): miaA, tRNA dimethylallyltransferase (Q97RW5; by sequence model)
- Streptococcus pyogenes serotype M1: miaA, tRNA dimethylallyltransferase (Q9A059; by sequence model)
- Streptococcus pyogenes serotype M12 (strain MGAS2096): miaA, tRNA dimethylallyltransferase (Q1JC62; by sequence model)
- Streptococcus pyogenes serotype M12 (strain MGAS9429): miaA, tRNA dimethylallyltransferase (Q1JM45; by sequence model)
- Streptococcus pyogenes serotype M18 (strain MGAS8232): miaA, tRNA dimethylallyltransferase (P65358; by sequence model)
- Streptococcus pyogenes serotype M2 (strain MGAS10270): miaA, tRNA dimethylallyltransferase (Q1JH90; by sequence model)
- Streptococcus pyogenes serotype M28 (strain MGAS6180): miaA, tRNA dimethylallyltransferase (Q48TZ1; by sequence model)
- Streptococcus pyogenes serotype M3 (strain ATCC BAA-595 / MGAS315): miaA, tRNA dimethylallyltransferase (P0DC32; by sequence model)
- Streptococcus pyogenes serotype M3 (strain SSI-1): miaA, tRNA dimethylallyltransferase (P0DC33; by sequence model)
- Streptococcus pyogenes serotype M4 (strain MGAS10750): miaA, tRNA dimethylallyltransferase (Q1J708; by sequence model)
- Streptococcus pyogenes serotype M49 (strain NZ131): miaA, tRNA dimethylallyltransferase (B5XL33; by sequence model)
- Streptococcus pyogenes serotype M5 (strain Manfredo): miaA, tRNA dimethylallyltransferase (A2REY5; by sequence model)
- Streptococcus pyogenes serotype M6 (strain ATCC BAA-946 / MGAS10394): miaA, tRNA dimethylallyltransferase (Q5XCI0; by sequence model)
- Streptococcus sanguinis (strain SK36): miaA, tRNA dimethylallyltransferase (A3CNS2; by sequence model)
- Streptococcus suis (strain 05ZYH33): miaA, tRNA dimethylallyltransferase (A4VVZ3; by sequence model)
- Streptococcus suis (strain 98HAH33): miaA, tRNA dimethylallyltransferase (A4W2A2; by sequence model)
- Streptococcus thermophilus (strain ATCC BAA-250 / LMG 18311): miaA, tRNA dimethylallyltransferase (Q5M430; by sequence model)
- Streptococcus thermophilus (strain ATCC BAA-491 / LMD-9): miaA, tRNA dimethylallyltransferase (Q03KD9; by sequence model)
- Streptococcus thermophilus (strain CNRZ 1066): miaA, tRNA dimethylallyltransferase (Q5LZH6; by sequence model)
- Streptococcus uberis (strain ATCC BAA-854 / 0140J): miaA, tRNA dimethylallyltransferase (B9DUP8; by sequence model)
- Streptomyces avermitilis (strain ATCC 31267 / DSM 46492 / JCM 5070 / NBRC 14893 / NCIMB 12804 / NRRL 8165 / MA-4680): miaA, tRNA dimethylallyltransferase (Q82KC8; by sequence model)
- Streptomyces coelicolor (strain ATCC BAA-471 / A3(2) / M145): miaA, tRNA dimethylallyltransferase (O69967; by sequence model)
- Streptomyces griseus subsp. griseus (strain JCM 4626 / CBS 651.72 / NBRC 13350 / KCC S-0626 / ISP 5235): miaA, tRNA dimethylallyltransferase (B1VXU2; by sequence model)
- Stutzerimonas stutzeri (strain A1501) (Pseudomonas stutzeri): miaA, tRNA dimethylallyltransferase (A4VQP1; by sequence model)
- Sulfurihydrogenibium sp. (strain YO3AOP1): miaA, tRNA dimethylallyltransferase (B2VAE4; by sequence model)
- Sulfurimonas denitrificans (strain ATCC 33889 / DSM 1251) (Thiomicrospira denitrificans (strain ATCC 33889 / DSM 1251)): miaA, tRNA dimethylallyltransferase (Q30PJ5; by sequence model)
- Sulfurovum sp. (strain NBC37-1): miaA, tRNA dimethylallyltransferase (A6QCE8; by sequence model)
- Symbiobacterium thermophilum (strain DSM 24528 / JCM 14929 / IAM 14863 / T): miaA, tRNA dimethylallyltransferase (Q67NL1; by sequence model)
- Synechococcus elongatus (strain ATCC 33912 / PCC 7942 / FACHB-805) (Anacystis nidulans R2): miaA, tRNA dimethylallyltransferase (Q8GIT6; by sequence model)
- Synechococcus sp. (strain ATCC 27144 / PCC 6301 / SAUG 1402/1) (Anacystis nidulans): miaA, tRNA dimethylallyltransferase (Q5N1L4; by sequence model)
- Synechococcus sp. (strain CC9311): miaA, tRNA dimethylallyltransferase (Q0IDZ4; by sequence model)
- Synechococcus sp. (strain CC9605): miaA, tRNA dimethylallyltransferase (Q3ANG7; by sequence model)
- Synechococcus sp. (strain CC9902): miaA, tRNA dimethylallyltransferase (Q3B0M1; by sequence model)
- Synechococcus sp. (strain JA-2-3B'a(2-13)) (Cyanobacteria bacterium Yellowstone B-Prime): miaA, tRNA dimethylallyltransferase (Q2JK09; by sequence model)
- Synechococcus sp. (strain JA-3-3Ab) (Cyanobacteria bacterium Yellowstone A-Prime): miaA, tRNA dimethylallyltransferase (Q2JY05; by sequence model)
- Synechococcus sp. (strain RCC307): miaA, tRNA dimethylallyltransferase (A5GQ35; by sequence model)
- Synechococcus sp. (strain WH7803): miaA, tRNA dimethylallyltransferase (A5GI07; by sequence model)
- Synechocystis sp. (strain ATCC 27184 / PCC 6803 / Kazusa): miaA, tRNA dimethylallyltransferase (P74040; by sequence model)
- Syntrophobacter fumaroxidans (strain DSM 10017 / MPOB): miaA, tRNA dimethylallyltransferase (A0LJK3; by sequence model)
- Syntrophomonas wolfei subsp. wolfei (strain DSM 2245B / Goettingen): miaA, tRNA dimethylallyltransferase (Q0AYB0; by sequence model)
- Syntrophotalea carbinolica (strain DSM 2380 / NBRC 103641 / GraBd1) (Pelobacter carbinolicus): miaA2, tRNA dimethylallyltransferase 2 (Q39ZX2; by sequence model); miaA1, tRNA dimethylallyltransferase 1 (Q3A503; by sequence model)
- Syntrophus aciditrophicus (strain SB): miaA1, tRNA dimethylallyltransferase 1 (Q2LTI8; by sequence model); miaA2, tRNA dimethylallyltransferase 2 (Q2LUR0; by sequence model)
- Thermoanaerobacter pseudethanolicus (strain ATCC 33223 / 39E) (Clostridium thermohydrosulfuricum): miaA, tRNA dimethylallyltransferase (B0K9L7; by sequence model)
- Thermoanaerobacter sp. (strain X514): miaA, tRNA dimethylallyltransferase (B0K1A4; by sequence model)
- Thermobifida fusca (strain YX): miaA, tRNA dimethylallyltransferase (Q47RR4; by sequence model)
- Thermodesulfovibrio yellowstonii (strain ATCC 51303 / DSM 11347 / YP87): miaA, tRNA dimethylallyltransferase (B5YK93; by sequence model)
- Thermomicrobium roseum (strain ATCC 27502 / DSM 5159 / P-2): miaA, tRNA dimethylallyltransferase (B9L505; by sequence model)
- Thermosipho africanus (strain TCF52B): miaA, tRNA dimethylallyltransferase (B7IDS3; by sequence model)
- Thermosipho melanesiensis (strain DSM 12029 / CIP 104789 / BI429): miaA, tRNA dimethylallyltransferase (A6LMU4; by sequence model)
- Thermosynechococcus vestitus (strain NIES-2133 / IAM M-273 / BP-1): miaA, tRNA dimethylallyltransferase (Q8CWM5; by sequence model)
- Thermotoga maritima (strain ATCC 43589 / DSM 3109 / JCM 10099 / NBRC 100826 / MSB8): miaA, tRNA dimethylallyltransferase (Q9WYZ5; by sequence model)
- Thermotoga neapolitana (strain ATCC 49049 / DSM 4359 / NBRC 107923 / NS-E): miaA, tRNA dimethylallyltransferase (B9KBC5; by sequence model)
- Thermotoga petrophila (strain ATCC BAA-488 / DSM 13995 / JCM 10881 / RKU-1): miaA, tRNA dimethylallyltransferase (A5IJP9; by sequence model)
- Thermotoga sp. (strain RQ2): miaA, tRNA dimethylallyltransferase (B1L8X0; by sequence model)
- Thermus thermophilus (strain ATCC 27634 / DSM 579 / HB8): miaA, tRNA dimethylallyltransferase (Q5SKS1; by sequence model)
- Thermus thermophilus (strain ATCC BAA-163 / DSM 7039 / HB27): miaA, tRNA dimethylallyltransferase (Q72L59; by sequence model)
- Thioalkalivibrio sulfidiphilus (strain HL-EbGR7): miaA, tRNA dimethylallyltransferase (B8GNC6; by sequence model)
- Thiobacillus denitrificans (strain ATCC 25259 / T1): miaA, tRNA dimethylallyltransferase (Q3SIR0; by sequence model)
- Tolumonas auensis (strain DSM 9187 / NBRC 110442 / TA 4): miaA, tRNA dimethylallyltransferase (C4L9N0; by sequence model)
- Treponema denticola (strain ATCC 35405 / DSM 14222 / CIP 103919 / JCM 8153 / KCTC 15104): miaA2, tRNA dimethylallyltransferase 2 (Q73MR1; by sequence model); miaA1, tRNA dimethylallyltransferase 1 (Q73RN1; by sequence model)
- Treponema pallidum (strain DSM 117211 / Nichols): miaA, tRNA dimethylallyltransferase (O83644; by sequence model)
- Treponema pallidum subsp. pallidum (strain SS14): miaA, tRNA dimethylallyltransferase (B2S3M6; by sequence model)
- Trichlorobacter lovleyi (strain ATCC BAA-1151 / DSM 17278 / SZ) (Geobacter lovleyi): miaA2, tRNA dimethylallyltransferase 2 (B3E590; by sequence model); miaA1, tRNA dimethylallyltransferase 1 (B3E5Z1; by sequence model)
- Trichodesmium erythraeum (strain IMS101): miaA, tRNA dimethylallyltransferase (Q10XN7; by sequence model)
- Trichormus variabilis (strain ATCC 29413 / PCC 7937) (Anabaena variabilis): miaA, tRNA dimethylallyltransferase (Q3MA53; by sequence model)
- Tropheryma whipplei (strain TW08/27) (Whipple's bacillus): miaA, tRNA dimethylallyltransferase (Q820Y7; by sequence model)
- Tropheryma whipplei (strain Twist) (Whipple's bacillus): miaA, tRNA dimethylallyltransferase (Q820X9; by sequence model)
- Verminephrobacter eiseniae (strain EF01-2): miaA, tRNA dimethylallyltransferase (A1WQM5; by sequence model)
- Vesicomyosocius okutanii subsp. Calyptogena okutanii (strain HA): miaA, tRNA dimethylallyltransferase (A5CW57; by sequence model)
- Vibrio atlanticus (strain LGP32) (Vibrio splendidus (strain Mel32)): miaA, tRNA dimethylallyltransferase (B7VI54; by sequence model)
- Vibrio campbellii (strain ATCC BAA-1116): miaA, tRNA dimethylallyltransferase (A7MX77; by sequence model)
- Vibrio cholerae serotype O1 (strain ATCC 39315 / El Tor Inaba N16961): miaA, tRNA dimethylallyltransferase (Q9KV12; by sequence model)
- Vibrio cholerae serotype O1 (strain ATCC 39541 / Classical Ogawa 395 / O395): miaA, tRNA dimethylallyltransferase (A5F3L6; by sequence model)
- Vibrio cholerae serotype O1 (strain M66-2): miaA, tRNA dimethylallyltransferase (C3LR78; by sequence model)
- Vibrio parahaemolyticus serotype O3:K6 (strain RIMD 2210633): miaA, tRNA dimethylallyltransferase (Q87L06; by sequence model)
- Vibrio vulnificus (strain CMCP6): miaA, tRNA dimethylallyltransferase (Q8CWK9; by sequence model)
- Vibrio vulnificus (strain YJ016): miaA, tRNA dimethylallyltransferase (Q7M7I8; by sequence model)
- Wigglesworthia glossinidia brevipalpis: miaA, tRNA dimethylallyltransferase (Q8D318; by sequence model)
- Wolbachia pipientis subsp. Culex pipiens (strain wPip): miaA, tRNA dimethylallyltransferase (B3CNB0; by sequence model)
- Wolbachia pipientis wMel: miaA, tRNA dimethylallyltransferase (Q73GV7; by sequence model)
- Wolbachia sp. subsp. Brugia malayi (strain TRS): miaA, tRNA dimethylallyltransferase (Q5GS00; by sequence model)
- Wolbachia sp. subsp. Drosophila simulans (strain wRi): miaA, tRNA dimethylallyltransferase (C0R3P3; by sequence model)
- Wolinella succinogenes (strain ATCC 29543 / DSM 1740 / CCUG 13145 / JCM 31913 / LMG 7466 / NCTC 11488 / FDC 602W) (Vibrio succinogenes): miaA, tRNA dimethylallyltransferase (Q7M800; by sequence model)
- Xanthobacter versatilis: miaA, tRNA dimethylallyltransferase (A7IFW1; by sequence model)
- Xanthomonas campestris pv. campestris (strain 8004): miaA, tRNA dimethylallyltransferase (Q4UTQ7; by sequence model)
- Xanthomonas campestris pv. campestris (strain ATCC 33913 / DSM 3586 / NCPPB 528 / LMG 568 / P 25): miaA, tRNA dimethylallyltransferase (Q8P9X8; by sequence model)
- Xanthomonas campestris pv. campestris (strain B100): miaA, tRNA dimethylallyltransferase (B0RTZ0; by sequence model)
- Xanthomonas citri pv. citri (strain 306): miaA, tRNA dimethylallyltransferase (Q8PLQ5; by sequence model)
- Xanthomonas euvesicatoria pv. vesicatoria (strain 85-10) (Xanthomonas campestris pv. vesicatoria): miaA, tRNA dimethylallyltransferase (Q3BUR5; by sequence model)
- Xanthomonas oryzae pv. oryzae (strain KACC10331 / KXO85): miaA, tRNA dimethylallyltransferase (Q5GYM0; by sequence model)
- Xanthomonas oryzae pv. oryzae (strain MAFF 311018): miaA, tRNA dimethylallyltransferase (Q2P1M3; by sequence model)
- Xanthomonas oryzae pv. oryzae (strain PXO99A): miaA, tRNA dimethylallyltransferase (B2SUC1; by sequence model)
- Xylella fastidiosa (strain 9a5c): miaA, tRNA dimethylallyltransferase (Q9PH56; by sequence model)
- Xylella fastidiosa (strain M12): miaA, tRNA dimethylallyltransferase (B0U1E8; by sequence model)
- Xylella fastidiosa (strain M23): miaA, tRNA dimethylallyltransferase (B2I692; by sequence model)
- Xylella fastidiosa (strain Temecula1 / ATCC 700964): miaA, tRNA dimethylallyltransferase (Q87F70; by sequence model)
- Yersinia enterocolitica serotype O:8 / biotype 1B (strain NCTC 13174 / 8081): miaA, tRNA dimethylallyltransferase (A1JIR4; by sequence model)
- Yersinia pestis: miaA, tRNA dimethylallyltransferase (Q8ZIW3; by sequence model)
- Yersinia pestis (strain Pestoides F): miaA, tRNA dimethylallyltransferase (A4TRP0; by sequence model)
- Yersinia pestis bv. Antiqua (strain Angola): miaA, tRNA dimethylallyltransferase (A9QYN2; by sequence model)
- Yersinia pestis bv. Antiqua (strain Antiqua): miaA, tRNA dimethylallyltransferase (Q1C0Z9; by sequence model)
- Yersinia pestis bv. Antiqua (strain Nepal516): miaA, tRNA dimethylallyltransferase (Q1CEF4; by sequence model)
- Yersinia pseudotuberculosis serotype I (strain IP32953): miaA, tRNA dimethylallyltransferase (Q66FB6; by sequence model)
- Yersinia pseudotuberculosis serotype IB (strain PB1/+): miaA, tRNA dimethylallyltransferase (B2K203; by sequence model)
- Yersinia pseudotuberculosis serotype O:1b (strain IP 31758): miaA, tRNA dimethylallyltransferase (A7FMY0; by sequence model)
- Yersinia pseudotuberculosis serotype O:3 (strain YPIII): miaA, tRNA dimethylallyltransferase (B1JMP0; by sequence model)
- Zymomonas mobilis subsp. mobilis (strain ATCC 31821 / ZM4 / CP4): miaA, tRNA dimethylallyltransferase (Q9X5G1; by sequence model)

Literature: PMID:11004538, PMID:10828971
